# Sevelamer (INN)
KEGG drug D08512
Also called: Renagel (TN)

Properties:
Formula: ((C3H7N)mon. (C3H5ClO)mon)co

Efficacy:
Antihyperphosphatemic

Interactions:
DDI search

Classification:
Anatomical Therapeutic Chemical (ATC) classification > V VARIOUS > V03 ALL OTHER THERAPEUTIC PRODUCTS > V03A ALL OTHER THERAPEUTIC PRODUCTS > V03AE Drugs for treatment of hyperkalemia and hyperphosphatemia > V03AE02 Sevelamer

Comment:
ATC code: V03AE02
Chemical structure group: DG01161
Product (DG01161): D01983<JP/US> D06642<US>

Cross-references:
CAS: 52757-95-6
PubChem: 96025197
LigandBox: D08512
